Organism: Arabidopsis thaliana
Source: GreenCells
Tissue: shoot apex

Published markers (5):
- KCS10 (3-ketoacyl-CoA synthase 10): FDH; https://doi.org/10.1016/j.devcel.2021.02.021
- PDF1 (protodermal factor 1): PDF1; https://doi.org/10.1016/j.devcel.2021.02.021
- PEL3 (HXXXD-type acyl-transferase family protein): DCR; https://doi.org/10.1016/j.devcel.2021.02.021
- ATML1 (Homeobox-leucine zipper family protein / lipid-binding START domain-containing protein): ATML1; https://doi.org/10.1016/j.devcel.2021.02.021
- HTH (Glucose-methanol-choline (GMC) oxidoreductase family protein): EDA17; https://doi.org/10.1016/j.devcel.2021.02.021

Cell type: Epidermis, shoot apex
